Kinetic measurements of one enzymatic reaction
Methanocaldococcus jannaschii: homoaconitate hydratase (EC 4.2.1.36).
  - reverse direction; rate law Michaelis-Menten; recombinant; pH 9, 60 °C; kcat/Km(But-1-ene-1,2,4-tricarboxylate) 3.4e+04 M^-1 s^-1, Km(But-1-ene-1,2,4-tricarboxylate) 2.2e-05 ± 3e-06 M, concentration(But-1-ene-1,2,4-tricarboxylate) 0 to 0.0001 M, concentration(unknown compound) 0.02 mg/ml, kcat 0.75 s^-1, Vmax 1.133e-05 ± 5e-07 mol s^-1 g^-1
  - forward direction; rate law Michaelis-Menten; recombinant; pH 9, 60 °C; Vmax 9.833e-06 ± 5e-07 mol s^-1 g^-1, Km(Homocitrate) 0.0015 ± 0.0002 M, kcat/Km(Homocitrate) 250 M^-1 s^-1, concentration(unknown compound) 0.02 mg/ml, kcat 0.37 s^-1
Methanocaldococcus jannaschii: homoaconitate hydratase (EC 4.2.1.36), hacA (Q58409), hacB (Q58667), hacB (Q58667). Source: Methanogen homoaconitase catalyzes both hydrolyase reactions in coenzyme B biosynthesis (PMID 18765671).
  - reverse direction; inhibited by trans-Aconitate
  values for wildtype MJ1003, MJ1271, pH 9.0, 60.0 °C: Km(But-1-ene-1,2,4-tricarboxylate) 2.2e-05 M, kcat(But-1-ene-1,2,4-tricarboxylate) 0.75 s^-1, kcat/Km(But-1-ene-1,2,4-tricarboxylate) 3.4e+04 M^-1 s^-1
  values for wildtype MJ1003, MJ1271, pH 8.5, 60.0 °C: Km(But-1-ene-1,2,4-tricarboxylate) 2.5e-05 M, kcat(But-1-ene-1,2,4-tricarboxylate) 1.5 s^-1, kcat/Km(But-1-ene-1,2,4-tricarboxylate) 5.9e+04 M^-1 s^-1

Reaction: Homocitrate <-> H2O + But-1-ene-1,2,4-tricarboxylate (SABIO-RK)